Tmem102 (MGI:MGI:1921591)
Organism: Mus musculus
Type: Gene Ontology causal activity model

Annotated activities:
- Tmem102 acts causally upstream of or within regulation of peptidyl-tyrosine phosphorylation [mutant phenotype: PMID 23620790]
- Tmem102 acts causally upstream of or within positive regulation of T cell migration [mutant phenotype: PMID 23620790]
- Tmem102 has no recorded molecular function [no data found: GO_REF:0000015]
- Tmem102 acts causally upstream of or within positive regulation of T cell chemotaxis [mutant phenotype: PMID 23620790]
- Tmem102 acts causally upstream of or within positive regulation of cell adhesion [sequence orthology: PMID 23620790]
Other statements:
- Tmem102 (part of protein-containing complex) [sequence orthology: PMID 23620790]